Pathway figure: The tumor microbe microenvironment in the tumor immune microenvironment: bystander, activator, or inhibitor?
Paper: The role of the tumor microbe microenvironment in the tumor immune microenvironment: bystander, activator, or inhibitor?. Jiayao Ma, et al. J Exp Clin Cancer Res. 2021;40:327. PMC8520212, F4
Text mining of the figure suggests these Mus musculus genes: te, Cxcr6, Cxcl16

Caption: Microbe-derived metabolites modulate the tumor immune microenvironment. Microbial metabolites, such as short-chain fatty acids, bile acids, and inosine, can enter to blood and modulate the tumor immune microenvironment. Butyric acid, a member of short-chain fatty acids, increases the level of IL-10 and retinoic acid in the intestinal microenvironment, which promotes regulatory T cells differentiation and proliferation. Butyrate-mediated HDACs inhibition leads to up-regulation of the transcriptional regulator ID2 and thus upgrading the IL-12R signaling pathway in CD8+ T cells. Secondary bile acids are produced by gut microorganisms from primary bile acids. ω-murocholic acid, a member of secondary bile acids, down-regulates CXCL16 secretion and reduces natural killer T cells and CD4+ T cells recruitment. Inosine binds to A2AR on T cells and initiates the inosine-A2AR-cAMP-PKA signaling pathway. With the costimulatory effects from the dendritic cells, inosine induces naïve T cells to differentiate into Th1. Besides, Inosine is alternative energy of glucose in cytotoxic T cells. Abbreviations: A2AR = adenosine 2A receptor, CXCL = the chemokine (C-X-C motif) ligand, CXCR = the chemokine (C-X-C motif) receptor, HDAC = histone deacetylase, GPR = G protein-coupled receptor, Th1 = helper 1 T cell
